Equation: 2-carboxy-1,4-naphthoquinone + phytyl diphosphate + H(+) = demethylphylloquinone + CO2 + diphosphate
Left side:
- 2-carboxy-1,4-naphthoquinone [1,4-naphthoquinone-2-carboxylate]: CHEBI:87842; formula C11H5O4, charge -1; SMILES O=C([O-])C1=CC(=O)c2ccccc2C1=O
- phytyl diphosphate [phytyl diphosphate(3−)]: CHEBI:75434; formula C20H39O7P2, charge -3; SMILES C/C(=C\COP(=O)([O-])OP(=O)([O-])[O-])CCC[C@H](C)CCC[C@H](C)CCCC(C)C
- H(+) [hydron]: CHEBI:15378; formula H, charge 1; SMILES [H+]
Right side:
- demethylphylloquinone [2-phytyl-1,4-naphthoquinone]: CHEBI:31087; formula C30H44O2, charge 0; SMILES C/C(=C\CC1=CC(=O)c2ccccc2C1=O)CCC[C@H](C)CCC[C@H](C)CCCC(C)C
- CO2 [carbon dioxide]: CHEBI:16526; formula CO2, charge 0; SMILES O=C=O
- diphosphate [diphosphate(3−)]: CHEBI:33019; formula HO7P2, charge -3; SMILES O=P([O-])([O-])OP(=O)([O-])O
Reaction SMILES (left to right): O=C([O-])C1=CC(=O)C2=C(C=CC=C2)C1=O.C/C(=C\COP(=O)([O-])OP(=O)([O-])[O-])CCC[C@H](C)CCC[C@H](C)CCCC(C)C.[H+]>>C/C(=C\CC1=CC(=O)C2=C(/C=C\C=C/2)C1=O)CCC[C@H](C)CCC[C@H](C)CCCC(C)C.O=C=O.O=P([O-])([O-])OP(=O)([O-])O
Status: approved, chemically balanced.

Enzymes curated in Swiss-Prot (2 proteins, 2 organisms):
- Arabidopsis thaliana (Mouse-ear cress): ABC4 (Q0WUA3; experimental; PMID:15686525)
- Synechocystis sp. (strain ATCC 27184 / PCC 6803 / Kazusa): menA (P73962; curator inference; PMID:10722690)

Literature: PMID:15686525, PMID:10722690, PMID:26023160

Enzyme classification: EC 2.5.1.130, 2-carboxy-1,4-naphthoquinone phytyltransferase
Cross-references: MetaCyc RXN-7568; KEGG R06858
Rhea entry RHEA:47740.
